Metabolic pathway for thymidine biosynthesis in Escherichia coli
Extreme dNTP Pool Changes and Hypermutability in dcd ndk Strains. Lawrence Tse, et al. Mutat Res. ;0:16-24. PMC4753124, F1

Text mining of the figure suggests these Homo sapiens genes: UEVLD, CMPK2, CUX1, DUT, DCD, WDTC1, PNP
